MNXR121234: reaction in the MetaNetX namespace

Reaction: an N-terminal 3-sulfino-L-alanyl-[protein] (MNXM163741) + H2O (WATER) = an N-terminal 3-sulfeno-L-alanyl-[protein] (MNXM164545) + H2O2 (MNXM732620)
Not balanced or not checked.
Compounds:
- an N-terminal 3-sulfino-L-alanyl-[protein] (MNXM163741; metacycM:N-terminal-L-cysteine-sulfinate), C3H7NO3S*, charge 1, SMILES [*]C(=O)[C@@H]([NH3+])CS(=O)O
- H2O (WATER; mnx:WATER), H2O, charge 0, SMILES [H]O[H]
- an N-terminal 3-sulfeno-L-alanyl-[protein] (MNXM164545; metacycM:N-terminal-L-alanine-sulfenate), C3H7NO2S*, charge 1, SMILES [*]C(=O)[C@@H]([NH3+])CSO
- H2O2 (MNXM732620; chebi:16240), H2O2, charge 0, SMILES [H]OO[H]

The same reaction in each source database:
- MetaCyc RXN-17882: an N-terminal 3-sulfeno-L-alanyl-[protein] + hydrogen peroxide => an N-terminal 3-sulfino-L-alanyl-[protein] + H2O
- ModelSEED rxn46687: H2O2 + N-terminal-L-alanine-sulfenate = H2O + H+ + N-terminal-L-cysteine-sulfinate
